radicicol biosynthetic gene cluster (FunBGCs FBGC00231)

Organism: Pochonia chlamydosporia ATCC 16683
Core enzymes: NR-PKS, HR-PKS

Genes, in cluster order
- rdc1 (ACD39770.1): polyketide synthase Rdc1
- rdc2 (ACD39771.1): FAD-dependent halogenase Rdc2
- rdc3 (ACD39772.1): major facilitator superfamily transporter Rdc3
- rdc4 (ACD39773.1): cytochrome P450 monooxygenase Rdc4
- rdc5 (ACD39774.1): polyketide synthase Rdc5

References: PMID 18567690, doi:10.1128/AEM.00478-08